TOS4 regulon
Saccharomyces cerevisiae S288c, YEASTRACT+

Systematic name: YLR183C
Product: Tos4p
Targets: 202 genes: 202 with DNA binding evidence, 0 with expression evidence, 0 with both
Sign: positive means that the factor raises the gene's expression

Chip-on-chip (direct evidence; Horak 2002, PMID 12464632). Strain S288c. Condition: YPD medium; mid-log phase. Genes bound (202):
PBY1, TEF2, UBS1, NPL4, ECM31, TAF5, VHC1, ALG7, TAE1, BIT2, DPB3, HMLALPHA2, ATG22, RNQ1, RIM1, RAD18, TRX3, ABP1, EMA35, DLD2, AIR2, CLB3, YFH1, RAM1, ASM4,
PBP4, MIX14, YDR042C, RTR2, OCA6, VPS41, AFR1, VTC5, SSY1, YDR239C, RKM4, SWM1, IPK1, SWA2, PEX29, RIB3, SDH7, YEL068C, UTR2, URA3, PRO3, YPT31, YER039C-A, HIS1, VTC1,
MET6, RTT105, MAM1, SLX8, RTR1, EMP65, FTR1, SCC4, BUR6, PDA1, YER181C, ZNF1, SMC1, LOC1, IOC3, GSY1, ATG18, ECO1, RSC8, CSE1, SPT16, STR3, NUT1, YGL118C, YGL081W,
PYC1, KAP122, EAT1, VMA7, FHN1, CCM1, GTO1, CRH1, SNG1, YPP1, RSM27, UPA1, RPS20, YSC83, DED81, YHR020W, NCP1, GIC1, PAN5, SAM35, STE12, KIC1, MRPL6, MTC6, SOL3,
PFS1, CCT2, SGA1, LYS12, YKE4, HIS6, PEX2, HSP150, VPS35, TIF2, TMA22, MNN14, RSM26, EFM3, MRPL31, SLD2, NUP100, BCH2, YKR041W, SHB17, MET1, TGL4, DRS1, SPO75, RTT109,
RIC1, RGR1, LAM6, RAX2, TIS11, VTA1, YEF3, SMC6, YLR400W, TSR2, WAR1, SIP5, INP2, YMR172C-A, RSN1, BUL1, MRPL33, DYN3, YNL338W, POP1, YCK2, LSM7, SNN1, APJ1, LAT1,
FKH2, COX5A, TIM23, RCF2, MRPS12, ZRG17, VPS68, RRI2, DSC2, SMC5, OPI10, THI80, DED1, PTP2, TUM1, TMA16, CPA1, ERR1, MDL2, TYW1, DDC1, MRPL40, COX10, SEN54, MUK1,
ISM1, YPR064W, ROX1, UBA3, HOS1, RPC40, CTF4, LOA1, JIP5, CSA1, MLC2, PTA1, YAR060C, ROX3, ALG3, YBL073W, SHP1, YBL029W, PIM1, FMT1, HTA2, ECM15, CST26, TIP1, ARG2,
YCL074W, CSH1
